Pathway figure: MTOR signaling pathway
Paper: Targeting the mTOR Signaling Pathway in Neuroendocrine Tumors. Jennifer Chan, et al. Curr Treat Options Oncol. 2014;15(3):365-379. PMC4147239, F1
Possible Homo sapiens genes, matched automatically to the figure's text: IRS1, PTEN, TSC1, TSC2, RHEB, EIF4E

Caption: The mTOR signaling pathway. Simplified representation of key components of the mTOR signaling network. The mTOR pathway plays an important role in mediating growth factor signals that stimulate cell growth and proliferation and regulate angiogenesis and cell metabolism. Arrows represent activation; bars represent inhibition. Adapted from Yao et al, 2013 [].
